ModelSEED biochemistry: EC 2.7.2

44 reactions.

ATP + 2-Phospho-D-glycerate <=> ADP + H+ + DPG
  R02664, rxn01926; EC 2.7.2.-; dG'0 -3.6 +/- 1.5 kcal/mol (dGPredictor); KEGG R02664; MetaCyc RXN-20987; BiGG 2PGK; Rhea 42408, 42409, 42410, 42411; also called 2-phosphoglycerate kinase
ATP + N2-Acetyl-L-aminoadipate <=> ADP + N2-Acetyl-L-aminoadipyl-delta-phosphate
  N2-acetyl-L-aminoadipate kinase, rxn04657; EC 2.7.2.-; dG'0 5.3 +/- 0.4 kcal/mol (eQuilibrator); KEGG R06842; MetaCyc RXN-5182
ATP + LysW-gamma-L-alpha-aminoadipate <=> ADP + LysW-gamma-L-alpha-aminoadipyl 6-phosphate
  ATP:LysW-gamma-L-alpha-aminoadipate 6-phosphotransferase, rxn16618; EC 2.7.2.-, 2.7.2.a; KEGG R09776; MetaCyc RXN-5182
ATP + ocdca <=> ADP + stearoyl phosphate
  unnamed reaction, rxn41171; EC 2.7.2.b; dG'0 5.7 +/- 0.4 kcal/mol (eQuilibrator); MetaCyc RXN-19811
2 H+ + Protein-L-Aspartates + Protein-phospho-L-histidines <=> Protein-Histidines + CPD-21398
  unnamed reaction, rxn45499; EC 2.7.2.-; MetaCyc RXN-19854
ATP + Acetate <=> ADP + Acetylphosphate
  ATP:acetate phosphotransferase, rxn00225; EC 2.7.2.1, 2.7.2.15; dG'0 3.2 +/- 0.4 kcal/mol (openTECR); KEGG R00315; MetaCyc ACETATEKIN-RXN, RXN-7957; BiGG ACKr; Rhea 11352, 11353, 11354, 11355; also called AK; Acetate kinase; Acetokinase; AckA
ATP + Propionate <=> ADP + Propionyl phosphate
  ATP:propanoate phosphotransferase, rxn00985; EC 2.7.2.1, 2.7.2.15; dG'0 8.2 +/- 0.7 kcal/mol (eQuilibrator); KEGG R01353; MetaCyc PROPKIN-RXN, RXN-7958; BiGG PPAK, PPAKr, PROPP; Rhea 23148, 23149, 23150, 23151; also called PduW; Propionate kinase; TdcD; propionate kinase
ATP + Acetate <=> ADP + Acetylphosphate
  Acetate kinase, rxn27661; EC 2.7.2.1, 2.7.2.15; dG'0 3.2 +/- 0.4 kcal/mol (openTECR); KEGG R00315; MetaCyc ACETATEKIN-RXN, RXN-7957; BiGG ACKr; Rhea 11352, 11353, 11354, 11355; also called AK; ATP:acetate phosphotransferase; Acetokinase; AckA; obsolete duplicate of rxn00225, rxn27662, rxn34299
ATP + Acetate <=> ADP + Acetylphosphate
  Acetate kinase, rxn27662; EC 2.7.2.1, 2.7.2.15; dG'0 3.2 +/- 0.4 kcal/mol (openTECR); KEGG R00315; MetaCyc ACETATEKIN-RXN, RXN-7957; BiGG ACKr; Rhea 11352, 11353, 11354, 11355; also called AK; ATP:acetate phosphotransferase; Acetokinase; AckA; obsolete duplicate of rxn00225, rxn27661, rxn34299
ATP + Propionate <=> ADP + Propionyl phosphate
  RXN-7958.d, rxn28090; EC 2.7.2.1, 2.7.2.15; dG'0 8.2 +/- 0.7 kcal/mol (eQuilibrator); KEGG R01353; MetaCyc PROPKIN-RXN, RXN-7958; BiGG PPAK, PPAKr, PROPP; Rhea 23148, 23149, 23150, 23151; also called ATP:propanoate phosphotransferase; PduW; Propionate kinase; TdcD; obsolete duplicate of rxn00985, rxn28091
ATP + Propionate <=> ADP + Propionyl phosphate
  PROPKIN-RXN.m, rxn28091; EC 2.7.2.1, 2.7.2.15; dG'0 8.2 +/- 0.7 kcal/mol (eQuilibrator); KEGG R01353; MetaCyc PROPKIN-RXN, RXN-7958; BiGG PPAK, PPAKr, PROPP; Rhea 23148, 23149, 23150, 23151; also called ATP:propanoate phosphotransferase; PduW; Propionate kinase; TdcD; obsolete duplicate of rxn00985, rxn28090
ATP + Acetate <=> ADP + Acetylphosphate
  acetate kinase (EC:2.7.2.1), rxn34299; EC 2.7.2.1, 2.7.2.15; dG'0 3.2 +/- 0.4 kcal/mol (openTECR); KEGG R00315; MetaCyc ACETATEKIN-RXN, RXN-7957; BiGG ACKr; Rhea 11352, 11353, 11354, 11355; also called AK; ATP:acetate phosphotransferase; Acetate kinase; Acetokinase; obsolete duplicate of rxn00225, rxn27661, rxn27662
ADP + 2 H+ + Carbamoylphosphate => ATP + CO2 + NH3
  ATP:carbamate phosphotransferase, rxn00114; EC 2.7.2.2; KEGG R00150; MetaCyc CARBAMATE-KINASE-RXN; BiGG CBMK, CBMK2, CBMKr; also called CKase; Carbamate kinase; carbamate kinase; carbamoyl phosphokinase
ATP + Carbamate <=> ADP + Carbamoylphosphate
  ATP:carbamate phosphotransferase, rxn01016; EC 2.7.2.2; dG'0 2.0 +/- 0.3 kcal/mol (openTECR); KEGG R01395; MetaCyc RXN-14196; Rhea 30755, 30756, 30757, 30758
ADP + 2 H+ + Carbamoylphosphate => ATP + CO2 + NH3
  Carbamate kinase, rxn29996; EC 2.7.2.2; KEGG R00150; MetaCyc CARBAMATE-KINASE-RXN; BiGG CBMK, CBMK2, CBMKr; also called ATP:carbamate phosphotransferase; CKase; carbamoyl phosphokinase; carbamyl phosphokinase; obsolete duplicate of rxn00114, rxn37674
ADP + 2 H+ + Carbamoylphosphate => ATP + CO2 + NH3
  CARBAMATE-KINASE-RXN.d, rxn37674; EC 2.7.2.2; KEGG R00150; MetaCyc CARBAMATE-KINASE-RXN; BiGG CBMK, CBMK2, CBMKr; also called ATP:carbamate phosphotransferase; CKase; Carbamate kinase; carbamate kinase; obsolete duplicate of rxn00114, rxn29996
H2O + ADP + H+ + Carbamoylphosphate => ATP + NH3 + H2CO3
  unnamed reaction, rxn44644; EC 2.7.2.2; dG'0 -6.7 +/- 0.7 kcal/mol (eQuilibrator); MetaCyc CARBAMATE-KINASE-RXN; Rhea 10152, 10153, 10154, 10155
ATP + 3-Phosphoglycerate <=> ADP + 1,3-Bisphospho-D-glycerate
  ATP:3-phospho-D-glycerate 1-phosphotransferase, rxn01100; EC 2.7.2.3; dG'0 4.9 +/- 0.3 kcal/mol (openTECR); KEGG R01512; MetaCyc PHOSGLYPHOS-RXN; BiGG PGK, PGK1; Rhea 14801, 14802, 14803, 14804; also called 3-PGK; 3-phosphoglycerate kinase; 3-phosphoglycerate phosphokinase; 3-phosphoglyceric acid kinase
ATP + 3-Phosphoglycerate <=> ADP + 1,3-Bisphospho-D-glycerate
  3-PGK, rxn20544; EC 2.7.2.3; dG'0 4.9 +/- 0.3 kcal/mol (openTECR); KEGG R01512; MetaCyc PHOSGLYPHOS-RXN; BiGG PGK, PGK1; Rhea 14801, 14802, 14803, 14804; also called 3-phosphoglycerate kinase; 3-phosphoglycerate phosphokinase; 3-phosphoglyceric acid kinase; 3-phosphoglyceric acid phosphokinase; obsolete duplicate of rxn01100, rxn35241, rxn38256, rxn38257
ATP + 3-Phosphoglycerate <=> ADP + 1,3-diphosphateglycerate
  Phosphoglycerate kinase, rxn32521; EC 2.7.2.3; not balanced as written (CPDFORMERROR)
ATP + 3-Phosphoglycerate <=> ADP + 1,3-diphosphateglycerate
  Phosphoglycerate kinase, rxn32523; EC 2.7.2.3; not balanced as written (CPDFORMERROR); obsolete duplicate of rxn32521, rxn32524
ATP + 3-Phosphoglycerate <=> ADP + 1,3-diphosphateglycerate
  Phosphoglycerate kinase, rxn32524; EC 2.7.2.3; not balanced as written (CPDFORMERROR); obsolete duplicate of rxn32521, rxn32523
ATP + 3-Phosphoglycerate <=> ADP + 1,3 Bisphosphoglycerate
  Phosphoglycerate kinase, rxn33845; EC 2.7.2.3; not balanced as written (CPDFORMERROR)
ATP + 3-Phosphoglycerate <=> ADP + 1,3 Bisphosphoglycerate
  Phosphoglycerate kinase, rxn33846; EC 2.7.2.3; not balanced as written (CPDFORMERROR); obsolete duplicate of rxn33845
ADP + 1,3-Bisphospho-D-glycerate <=> ATP + 3-Phosphoglycerate
  phosphoglycerate kinase, mitochondrial, rxn35241; EC 2.7.2.3; dG'0 -4.9 +/- 0.3 kcal/mol (openTECR); KEGG R01512; MetaCyc PHOSGLYPHOS-RXN; BiGG PGK, PGK1; Rhea 14801, 14802, 14803, 14804; also called 3-PGK; 3-phosphoglycerate kinase; 3-phosphoglycerate phosphokinase; 3-phosphoglyceric acid kinase; obsolete duplicate of rxn01100, rxn20544, rxn38256, rxn38257
ATP + 3-Phosphoglycerate <=> ADP + 1,3-Bisphospho-D-glycerate
  PHOSGLYPHOS-RXN.e, rxn38256; EC 2.7.2.3; dG'0 4.9 +/- 0.3 kcal/mol (openTECR); KEGG R01512; MetaCyc PHOSGLYPHOS-RXN; BiGG PGK, PGK1; Rhea 14801, 14802, 14803, 14804; also called 3-PGK; 3-phosphoglycerate kinase; 3-phosphoglycerate phosphokinase; 3-phosphoglyceric acid kinase; obsolete duplicate of rxn01100, rxn20544, rxn35241, rxn38257
ATP + 3-Phosphoglycerate <=> ADP + 1,3-Bisphospho-D-glycerate
  PHOSGLYPHOS-RXN.n, rxn38257; EC 2.7.2.3; dG'0 4.9 +/- 0.3 kcal/mol (openTECR); KEGG R01512; MetaCyc PHOSGLYPHOS-RXN; BiGG PGK, PGK1; Rhea 14801, 14802, 14803, 14804; also called 3-PGK; 3-phosphoglycerate kinase; 3-phosphoglycerate phosphokinase; 3-phosphoglyceric acid kinase; obsolete duplicate of rxn01100, rxn20544, rxn35241, rxn38256
ATP + L-Aspartate <=> ADP + 4-Phospho-L-aspartate
  ATP:L-aspartate 4-phosphotransferase, rxn00337; EC 2.7.2.4; dG'0 4.6 +/- 0.0 kcal/mol (openTECR); KEGG R00480; MetaCyc ASPARTATEKIN-RXN; BiGG ASPK, ASPKi, HOM3; Rhea 23776, 23777, 23778, 23779; also called AK; Aspartate kinase; Aspartokinase; aspartate kinase
ATP + L-Aspartate <=> ADP + 4-Phospho-L-aspartate
  Aspartate kinase, rxn27724; EC 2.7.2.4; dG'0 4.6 +/- 0.0 kcal/mol (openTECR); KEGG R00480; MetaCyc ASPARTATEKIN-RXN; BiGG ASPK, ASPKi, HOM3; Rhea 23776, 23777, 23778, 23779; also called AK; ATP:L-aspartate 4-phosphotransferase; Aspartokinase; aspartate kinase, irreversible; obsolete duplicate of rxn00337
ATP + Aspartate <=> ADP + Aspartyl-4-phosphate
  Aspartate Kinase, rxn33955; EC 2.7.2.4; not balanced as written (CPDFORMERROR)
ATP + Formate <=> ADP + Formyl phosphate
  ATP:formate phosphotransferase, rxn00370; EC 2.7.2.6; KEGG R00518; MetaCyc FORMATE-KINASE-RXN; Rhea 16009, 16010, 16011, 16012; also called formate kinase
ATP + Butyrate <=> ADP + Butanoylphosphate
  ATP:butanoate 1-phosphotransferase, rxn01236; EC 2.7.2.7; KEGG R01688; MetaCyc BUTYRATE-KINASE-RXN; BiGG BUTKr; Rhea 13585, 13586, 13587, 13588; also called ATP:butyrate 1-phosphotransferase; butyrate kinase
ATP + N-Acetyl-L-glutamate <=> ADP + n-acetylglutamyl-phosphate
  ATP:N-acetyl-L-glutamate 5-phosphotransferase, rxn01917; EC 2.7.2.8; dG'0 7.6 +/- 0.8 kcal/mol (eQuilibrator); KEGG R02649; MetaCyc ACETYLGLUTKIN-RXN; BiGG ACGK, ACGKm; Rhea 14629, 14630, 14631, 14632; also called N-acetylglutamate 5-phosphotransferase; N-acetylglutamate kinase; N-acetylglutamate phosphokinase; N-acetylglutamic 5-phosphotransferase
ATP + N-Acetyl-L-glutamate <=> ADP + n-acetylglutamyl-phosphate
  ACETYLGLUTKIN-RXN.d, rxn27669; EC 2.7.2.8; dG'0 7.6 +/- 0.8 kcal/mol (eQuilibrator); KEGG R02649; MetaCyc ACETYLGLUTKIN-RXN; BiGG ACGK, ACGKm; Rhea 14629, 14630, 14631, 14632; also called ATP:N-acetyl-L-glutamate 5-phosphotransferase; N-acetylglutamate 5-phosphotransferase; N-acetylglutamate kinase; N-acetylglutamate phosphokinase; obsolete duplicate of rxn01917, rxn30332
ATP + N-Acetyl-L-glutamate <=> ADP + n-acetylglutamyl-phosphate
  acetylglutamate kinase, mitochondrial, rxn30332; EC 2.7.2.8; dG'0 7.6 +/- 0.8 kcal/mol (eQuilibrator); KEGG R02649; MetaCyc ACETYLGLUTKIN-RXN; BiGG ACGK, ACGKm; Rhea 14629, 14630, 14631, 14632; also called ATP:N-acetyl-L-glutamate 5-phosphotransferase; N-acetylglutamate 5-phosphotransferase; N-acetylglutamate kinase; N-acetylglutamate phosphokinase; obsolete duplicate of rxn01917, rxn27669
GTP + 3-Phosphoglycerate <=> GDP + 1,3-Bisphospho-D-glycerate
  GTP:3-phospho-D-glycerate 1-phosphotransferase, rxn01105; EC 2.7.2.10; dG'0 5.3 +/- 1.5 kcal/mol (dGPredictor); KEGG R01517; MetaCyc PHOSPHOGLYCERATE-KINASE-GTP-RXN; Rhea 23332, 23333, 23334, 23335; also called phosphoglycerate kinase (GTP)
ATP + L-Glutamate <=> ADP + L-Glutamyl 5-phosphate
  ATP:L-glutamate 5-phosphotransferase, rxn00179; EC 2.7.2.11; dG'0 8.0 +/- 0.6 kcal/mol (eQuilibrator); KEGG R00239; MetaCyc GLUTKIN-RXN; BiGG GLU5K; Rhea 14877, 14878, 14879, 14880; also called ATP-L-glutamate 5-phosphotransferase; ATP:gamma-L-glutamate phosphotransferase; gamma-glutamate kinase; gamma-glutamyl kinase
ATP + L-Glutamate <=> ADP + L-Glutamyl 5-phosphate
  GLUTKIN-RXN.d, rxn31391; EC 2.7.2.11; dG'0 8.0 +/- 0.6 kcal/mol (eQuilibrator); KEGG R00239; MetaCyc GLUTKIN-RXN; BiGG GLU5K; Rhea 14877, 14878, 14879, 14880; also called ATP-L-glutamate 5-phosphotransferase; ATP:L-glutamate 5-phosphotransferase; ATP:gamma-L-glutamate phosphotransferase; gamma-glutamate kinase; obsolete duplicate of rxn00179, rxn38122, rxn38123
ATP + L-Glutamate <=> ADP + Glutamate 5 Phosphate
  Gamma Glutamyl Kinase, rxn33944; EC 2.7.2.11; not balanced as written (CPDFORMERROR)
ATP + L-Glutamate <=> ADP + L-Glutamyl 5-phosphate
  GLUTKIN-RXN.e, rxn38122; EC 2.7.2.11; dG'0 8.0 +/- 0.6 kcal/mol (eQuilibrator); KEGG R00239; MetaCyc GLUTKIN-RXN; BiGG GLU5K; Rhea 14877, 14878, 14879, 14880; also called ATP-L-glutamate 5-phosphotransferase; ATP:L-glutamate 5-phosphotransferase; ATP:gamma-L-glutamate phosphotransferase; gamma-glutamate kinase; obsolete duplicate of rxn00179, rxn31391, rxn38123
ATP + L-Glutamate <=> ADP + L-Glutamyl 5-phosphate
  GLUTKIN-RXN.n, rxn38123; EC 2.7.2.11; dG'0 8.0 +/- 0.6 kcal/mol (eQuilibrator); KEGG R00239; MetaCyc GLUTKIN-RXN; BiGG GLU5K; Rhea 14877, 14878, 14879, 14880; also called ATP-L-glutamate 5-phosphotransferase; ATP:L-glutamate 5-phosphotransferase; ATP:gamma-L-glutamate phosphotransferase; gamma-glutamate kinase; obsolete duplicate of rxn00179, rxn31391, rxn38122
PPi + Acetate <=> Phosphate + Acetylphosphate
  diphosphate:acetate phosphotransferase, rxn00230; EC 2.7.2.12; dG'0 5.4 +/- 0.2 kcal/mol (eQuilibrator); KEGG R00320; MetaCyc ACETATE-KINASE-PYROPHOSPHATE-RXN; Rhea 24276, 24277, 24278, 24279; also called Pyrophosphate:acetate phosphotransferase; acetate kinase (diphosphate); pyrophosphate-acetate phosphotransferase
ATP + L-Glutamate <=> ADP + L-Glutamyl 1-phosphate
  ATP:L-glutamate 1-phosphotransferase, rxn00181; EC 2.7.2.13; dG'0 7.5 +/- 0.6 kcal/mol (eQuilibrator); KEGG R00241; MetaCyc GLUTAMATE-1-KINASE-RXN; also called glutamate 1-kinase
ATP + Isobutyrate <=> ADP + 2-Methylpropionyl phosphate
  ATP:branched-chain-fatty-acid 1-phosphotransferase, rxn02812; EC 2.7.2.14; dG'0 5.7 +/- 0.4 kcal/mol (eQuilibrator); KEGG R04002; MetaCyc BRANCHED-CHAIN-FATTY-ACID-KINASE-RXN; Rhea 24156, 24157, 24158, 24159; also called branched-chain-fatty-acid kinase; isobutyrate kinase